Cyclin K-CDK13 complex
Organism: Homo sapiens
Complex Portal accession: CPX-359
Also called: Cdk13/CycK complex
Assembly: Heterodimer

Cyclin-dependent protein kinase complex which appears to regulate expression of genes associated with growth signaling pathways. Phosphorylates the C-terminal domain (CTD) of RNA polymerase II (POLR2A). Preferentially phosphorylates Ser-2 and Ser-5 in CTD repeats with a preference for Ser-7 pre-phosphorylations at a C-terminal position.

Properties: CDKs have a two-lobed structure. The amino-terminal lobe contains beta-sheets, the carboxy-terminal lobe is rich in alpha-helices, and the active site is sandwiched in-between. In the cyclin-free, monomeric form the CDK catalytic cleft is closed by a region known as the T-loop, preventing enzymatic activity. Cyclin binding leads to a conformational change, enabling activation of catalytic activity. Buried molecular surface area = 2,002 A.The orientation of the cyclin with respect to the kinase differs by about 21 degrees compared to the cell cycle associated Cyclin-Cdk complexes.

Gene Ontology: cyclin-dependent protein serine/threonine kinase activity (GO:0004693); cyclin K-CDK13 complex (GO:0002945); RNA polymerase II carboxy-terminal domain kinase activity (GO:0008353); positive regulation of transcription elongation from RNA polymerase II promoter (GO:0032968); regulation of signal transduction (GO:0009966)

Components:
1. CCNK (Cyclin-K, UniProt O75909), 1 copy
2. CDK13 (Cyclin-dependent kinase 13, UniProt Q14004), 1 copy

EC: 2.7.11.22, 2.7.11.23
Rhea reactions: RHEA:17989, RHEA:46608, RHEA:10216
Reactome: R-HSA-6797094
PDB structures: 5EFQ, 7nxj
ChEMBL targets: CHEMBL4296067
Evidence: physical interaction evidence used in manual assertion (ECO:0000353); intact:EBI-11582091
References: PMID 26748711